# mannan endo-1,4-beta-mannosidase (mannan endo-1,4-beta-mannosidase 1, MAN1, UniProt Q9FZ29)

Organism: Arabidopsis thaliana
EC: 3.2.1.78

## Reactions catalysed
1,4-b-D-Mannan + Water => D-Mannose

## Function
Mannan endo-1,4-beta-mannosidase is a secreted enzyme that catalyzes the random hydrolysis of (1->4)-beta-D-mannosidic linkages in mannans into D-mannose residues. In Arabidopsis thaliana, it is encoded by 7 genes.